A KEGG ortholog group

Pathways
* RIG-I-like receptor signaling pathway (map04622)

This ortholog is suppressor of IKK-epsilon.
KEGG ortholog K12656
Symbol: SIKE

Genes in model organisms
* Homo sapiens (human): SIKE1
* Mus musculus (house mouse): Sike1
* Rattus norvegicus (rat): Sike1
* Danio rerio (zebrafish): sike1

References
* Huang J et al. SIKE is an IKK epsilon/TBK1-associated suppressor of TLR3- and virus-triggered IRF-3 activation pathways. EMBO J 24:4018-28 (2005) doi:10.1038/sj.emboj.7600863
